Type: protein
Organism: Homo sapiens

Targets:
- [this protein] up-regulates the activity of NRXN1 by binding. PMID 11036064
- [this protein] up-regulates the activity of STXBP1 by binding. PMID 9395480

Regulator: APBA2
Identifier: Q99767
Protein name: Amyloid-beta A4 precursor protein-binding family A member 2